Regulon: RhaR regulon
Species: Nocardia farcinica IFM 10152
Database: RegPrecise 3
Biological process: Rhamnose utilization
Effector: Rhamnose
Regulator family: LacI
Regulator locus tag: nfa32970
Regulog: RhaR - Nocardiaceae
Regulator type: Transcription factor
Regulation mode: repressor
Size: 7 genes in 1 operons
Method: comparative genomics reconstruction; positions are relative to the first gene's start codon

Regulated operons:
- rhaM-rhaY-rhaI-rhaEW-rhaB-lldD-rhaR. Site: GTATTGAAACGTTTCAACGA at -34 (score 5.7). Genes: rhaM (nfa32910): L-rhamnose mutarotase; rhaY (nfa32920): Predicted L-rhamnose permease RhaY; rhaI (nfa32930): Predicted L-rhamnose isomerase RhaI (EC 5.3.1.14); rhaEW (nfa32940): Predicted rhamnulose-1-phosphate aldolase (EC 4.1.2.19) / Predicted lactaldehyde dehydrogenase (EC 1.2.1.22); rhaB (nfa32950): Rhamnulokinase (EC 2.7.1.5); lldD (nfa32960): L-lactate dehydrogenase (EC 1.1.2.3); rhaR (nfa32970): Transcriptional regulator of rhamnose utilization, LacI family.
